Organism: Chlorobaculum tepidum (strain ATCC 49652 / DSM 12025 / NBRC 103806 / TLS) (Chlorobium tepidum)

Sub-pathway: succinate from succinyl-CoA (ligase route)
Step 1 of 1: Succinate--CoA ligase [ADP-forming] subunit beta, gene sucC (CT0380), UniProt Q8KFE7, EC 6.2.1.5
  succinyl-CoA + ADP + phosphate => succinate + ATP + CoA [RHEA:17661]
  succinyl-CoA + GDP + phosphate => GTP + succinate + CoA [RHEA:22120]
  Cofactors: Mg(2+)
  Evidence for the pathway: by sequence model

Pathway: tricarboxylic acid cycle (carbohydrate metabolism) in Chlorobaculum tepidum (strain ATCC 49652 / DSM 12025 / NBRC 103806 / TLS) (Chlorobium tepidum).
